Reaction: 9'-cis-neoxanthin:9-cis-epoxycarotenoid dioxygenase
KEGG reaction R06952

Equation
9'-cis-Neoxanthin + Oxygen <=> Xanthoxin + C25-Allenic-apo-aldehyde

Compounds
  Oxygen (C00007, O2)
  9'-cis-Neoxanthin (C13431, C40H56O4)
  Xanthoxin (C13453, C15H22O3)
  C25-Allenic-apo-aldehyde (C14044, C25H34O3)

Substrate-product pairs
  9'-cis-Neoxanthin / Xanthoxin (RC00912)
  9'-cis-Neoxanthin / C25-Allenic-apo-aldehyde (RC01690)

Pathways
  Carotenoid biosynthesis (map00906)
  Metabolic pathways (map01100)
  Biosynthesis of secondary metabolites (map01110)

Modules
  Abscisic acid biosynthesis, plants, 9'-cis-neoxanthin/9-cis-violaxanthin => abscisic acid (M00372)

Enzymes
  9-cis-epoxycarotenoid dioxygenase (EC 1.13.11.51)

Orthologs
  9-cis-epoxycarotenoid dioxygenase (NCED, K09840): Arabidopsis NCED5, NCED9, NCED3, NCED6, NCED2, NCED4

Cross-references
  RHEA: 19680
